Keishikaryukotsuboreito
KEGG drug D06945

[Properties]
- Component: Cinnamon bark, Peony root, Jujube, Longgu, Oyster shell, Glycyrrhiza, Ginger

[Efficacy]
- Sedative

[Classification]
- Therapeutic category of drugs in Japan > 5  Crude drugs and Chinese medicine formulations > 52  Traditional Chinese medicines > 520  Traditional Chinese medicines > 5200  Traditional Chinese medicines
- Classification of Japanese OTC drugs > Kampo preparations > 78 Kampo formulas (210 formulas)
- Risk category of Japanese OTC drugs > Second-class OTC drugs > TCM formulas > Keishikaryukotsuboreito
- Traditional Chinese Medicine in Japan > Formulas > Formulas for Qi > Sedative formulas

[Comment]
- Therapeutic category: 5200
- Product: D06945<JP>

[Cross-references]
- PubChem: 51091287
